# hsa-miR-4302

Organism: Mus musculus
Source: miRTarBase
Content: experimentally tested microRNA to target interactions; genes are those of the organism named

Weak evidence from HITS-CLIP聽, PMID 24038734 (1):
Matcap1
